Pathway figure: Clinical role of Aldehyde dehydrogenase-1A1 (ALDH1A1) in pancreatic cancer
Paper: Aldehyde Dehydrogenase-1A1 (ALDH1A1): The Novel Regulator of Chemoresistance in Pancreatic Cancer Cells. Hong-Quan Duong, et al. Cancer Control. 2024;31(NA). PMC11607765, F1
Possible Homo sapiens genes, matched automatically to the figure's text: SRC, GSK3B, ALDH1A1

Caption: The clinical role of Aldehyde dehydrogenase-1A1 (ALDH1A1) in pancreatic cancer. ALDH1A1 regulates several hallmarks of cancer as a clinical regulator to control chemoresistance, prognosis and cancer stem cells. In pancreatic, RA binds RAR to drive ALDH1A1 to induce higher expression of ALDH1A1 which is responsible for significant activation of the AKT/GSK3β signaling pathway in regulation of chemoresistance, prognosis and cancer stem cells. ALDH1A1: Aldehyde dehydrogenase-1A1; RA: Retinoic acid; RAR: Retinoic acid receptor; ROS: Reactive oxygen species; AKT: Protein kinase B; GSK3β: Glycogen synthase kinase-3 beta
